Caption: HPL Hydroperoxide lyase, LOX Lipoxygenases, ADH Alcohol dehydrogenase, PAAS Phenylacetaldehyde synthase, PAR Phenylacetaldehyde reductase, TPS Terpene synthase
Paper: Metabolomics and transcriptomics reveal the quality formation mechanism during the processing of black tea. Mingjin Li, et al. NPJ Sci Food. 2025;9(NA). PMC12241338, F6
Pathway figure: Metabolic pathways of key volatiles
